ModelSEED biochemistry: EC 1.4.1

74 reactions.

L-Valine:NAD+ oxidoreductase(deaminating) (rxn01045): H2O + NAD + L-Valine <=> NADH + NH3 + H+ + 3-Methyl-2-oxobutanoate. EC 1.4.1.-, 1.4.1.23, 1.4.1.9; KEGG R01434; MetaCyc RXN-13184; BiGG VALDHr; Rhea 30763, 30764, 30765, 30766; also called valine dehydrogenase; valine dehydrogenase (NAD+)
R02618 (rxn01905): H2O + NAD + 3-Sulfinoalanine <=> NADH + NH3 + H+ + 3-Sulfinopyruvate. EC 1.4.1.-; dG'0 8.0 +/- 0.5 kcal/mol (eQuilibrator); KEGG R02618
R08569 (rxn15749): H2O + NAD + 2-Amino-3,7-dideoxy-D-threo-hept-6-ulosonic acid => NADH + NH3 + H+ + 5-Dehydroquinate. EC 1.4.1.-, 1.4.1.24; KEGG R08569; MetaCyc RXN-10032; Rhea 25956, 25957, 25958, 25959; also called 2-amino-3,7-dideoxy-D-threo-hept-6-ulosonate dehydrogenase (cyclyzing); 2-amino-3,7-dideoxy-D-threo-hept-6-ulosonate:NAD+ oxidoreductase (deaminating); DHQ synthase II
2-amino-3,7-dideoxy-D-threo-hept-6-ulosonate dehydrogenase (cyclyzing) (rxn20818): H2O + NAD + 2-Amino-3,7-dideoxy-D-threo-hept-6-ulosonic acid => NADH + NH3 + H+ + 5-Dehydroquinate. EC 1.4.1.-, 1.4.1.24; KEGG R08569; MetaCyc RXN-10032; Rhea 25956, 25957, 25958, 25959; also called 2-amino-3,7-dideoxy-D-threo-hept-6-ulosonate:NAD+ oxidoreductase (deaminating); DHQ synthase II; obsolete duplicate of rxn15749
L-arginine dehydrogenase (rxn21476): NH3 + 2-Oxo-5-guanidinopentanoate + NADH-P-OR-NOP <=> L-Arginine + NAD-P-OR-NOP. EC 1.4.1.-; MetaCyc RXN-11194; not balanced as written (MI:H:-1/O:-1|CI:1)
valine dehydrogenase (rxn30554): H2O + NAD + L-Valine <=> NADH + NH3 + H+ + 3-Methyl-2-oxobutanoate. EC 1.4.1.-, 1.4.1.23, 1.4.1.9; KEGG R01434; MetaCyc RXN-13184; BiGG VALDHr; Rhea 30763, 30764, 30765, 30766; also called L-Valine:NAD+ oxidoreductase(deaminating); L-valine:NAD+ oxidoreductase(deaminating); valine dehydrogenase (NAD+); obsolete duplicate of rxn01045
unnamed reaction (rxn41130): NADP + Norbelladine <=> NADPH + 2 H+ + norcraugsodine. EC 1.4.1.-; MetaCyc RXN-18121
glycine:NAD+ oxidoreductase (deaminating) (rxn00268): H2O + NAD + Glycine <=> NADH + NH3 + Glyoxalate + H+. EC 1.4.1.1, 1.4.1.10; dG'0 11.9 +/- 0.5 kcal/mol (eQuilibrator); KEGG R00365; MetaCyc GLYCINE-DEHYDROGENASE-RXN; BiGG GLYD; Rhea 15721, 15722, 15723, 15724; also called glycine dehydrogenase
L-Alanine:NAD+ oxidoreductase (deaminating) (rxn00278): H2O + NAD + L-Alanine <=> NADH + NH3 + Pyruvate + H+. EC 1.4.1.1; dG'0 5.8 +/- 0.9 kcal/mol (openTECR); KEGG R00396; MetaCyc ALANINE-DEHYDROGENASE-RXN; BiGG ALAD_L; Rhea 18405, 18406, 18407, 18408; also called AlaDH; L-alanine dehydrogenase; L-alaninedehydrogenase; NAD-dependent alanine dehydrogenase
alpha-amino acid:NAD+ oxidoreductase (deaminating) (rxn05778): H2O + NAD + alpha-Amino acid <=> NADH + NH3 + H+ + 2-Oxo acid. EC 1.4.1.1, 1.4.1.10, 1.4.1.12, 1.4.1.15, 1.4.1.19, 1.4.1.2, 1.4.1.20, 1.4.1.3, 1.4.1.4, 1.4.1.5, 1.4.1.7, 1.4.1.8, 1.4.1.9; KEGG R00145
alpha-amino acid:NADP+ oxidoreductase (deaminating) (rxn05779): H2O + NADP + alpha-Amino acid <=> NADPH + NH3 + H+ + 2-Oxo acid. EC 1.4.1.1, 1.4.1.10, 1.4.1.12, 1.4.1.15, 1.4.1.19, 1.4.1.2, 1.4.1.20, 1.4.1.3, 1.4.1.4, 1.4.1.5, 1.4.1.7, 1.4.1.8, 1.4.1.9; KEGG R00146
L-Alanine:NAD+ oxidoreductase (deaminating) (rxn30302): H2O + NAD + L-Alanine <=> NADH + NH3 + Pyruvate + H+. EC 1.4.1.1; dG'0 5.8 +/- 0.9 kcal/mol (openTECR); KEGG R00396; MetaCyc ALANINE-DEHYDROGENASE-RXN; BiGG ALAD_L; Rhea 18405, 18406, 18407, 18408; also called AlaDH; L-alanine dehydrogenase; L-alaninedehydrogenase; NAD-dependent alanine dehydrogenase; obsolete duplicate of rxn00278
glycine:NAD+ oxidoreductase (deaminating) (rxn30314): H2O + NAD + Glycine <=> NADH + NH3 + Glyoxalate + H+. EC 1.4.1.1, 1.4.1.10; dG'0 11.9 +/- 0.5 kcal/mol (eQuilibrator); KEGG R00365; MetaCyc GLYCINE-DEHYDROGENASE-RXN; BiGG GLYD; Rhea 15721, 15722, 15723, 15724; also called glycine dehydrogenase; obsolete duplicate of rxn00268
L-glutamate:NAD+ oxidoreductase (deaminating) (rxn00182): H2O + NAD + L-Glutamate <=> NADH + NH3 + 2-Oxoglutarate + H+. EC 1.4.1.2, 1.4.1.3, 1.4.1.4; dG'0 8.2 +/- 1.5 kcal/mol (openTECR); KEGG R00243; MetaCyc GLUTAMATE-DEHYDROGENASE-NADP+-RXN, GLUTAMATE-DEHYDROGENASE-RXN; BiGG GDH2, GLUDx, GLUDxi; Rhea 15133, 15134, 15135, 15136; also called L-glutamate dehydrogenase; NAD-dependent glutamate dehydrogenase; NAD-dependent glutamic dehydrogenase; NAD-glutamate dehydrogenase
L-glutamate:NAD+ oxidoreductase (deaminating) (rxn19827): H2O + NAD + L-Glutamate <=> NADH + NH3 + 2-Oxoglutarate + H+. EC 1.4.1.2, 1.4.1.3, 1.4.1.4; dG'0 8.2 +/- 1.5 kcal/mol (openTECR); KEGG R00243; MetaCyc GLUTAMATE-DEHYDROGENASE-NADP+-RXN, GLUTAMATE-DEHYDROGENASE-RXN; BiGG GDH2, GLUDx, GLUDxi; Rhea 15133, 15134, 15135, 15136; also called L-glutamate dehydrogenase; NAD-dependent glutamate dehydrogenase; NAD-dependent glutamic dehydrogenase; NAD-glutamate dehydrogenase; obsolete duplicate of rxn00182, rxn30075, rxn34790, rxn34793
glutamate dehydrogenase (NAD) (rxn30075): H2O + NAD + L-Glutamate <=> NADH + NH3 + 2-Oxoglutarate + H+. EC 1.4.1.2, 1.4.1.3, 1.4.1.4; dG'0 8.2 +/- 1.5 kcal/mol (openTECR); KEGG R00243; MetaCyc GLUTAMATE-DEHYDROGENASE-NADP+-RXN, GLUTAMATE-DEHYDROGENASE-RXN; BiGG GDH2, GLUDx, GLUDxi; Rhea 15133, 15134, 15135, 15136; also called L-Glutamate:NAD+ oxidoreductase (deaminating); L-glutamate dehydrogenase; L-glutamate:NAD+ oxidoreductase (deaminating); NAD-dependent glutamate dehydrogenase; obsolete duplicate of rxn00182, rxn19827, rxn34790, rxn34793
glutamate dehydrogenase, mitochondria (rxn34790): H2O + NAD + L-Glutamate <=> NADH + NH3 + 2-Oxoglutarate + H+. EC 1.4.1.2, 1.4.1.3, 1.4.1.4; dG'0 8.2 +/- 1.5 kcal/mol (openTECR); KEGG R00243; MetaCyc GLUTAMATE-DEHYDROGENASE-NADP+-RXN, GLUTAMATE-DEHYDROGENASE-RXN; BiGG GDH2, GLUDx, GLUDxi; Rhea 15133, 15134, 15135, 15136; also called L-Glutamate:NAD+ oxidoreductase (deaminating); L-glutamate dehydrogenase; L-glutamate:NAD+ oxidoreductase (deaminating); NAD-dependent glutamate dehydrogenase; obsolete duplicate of rxn00182, rxn19827, rxn30075, rxn34793
glutamate dehydrogenase (rxn34793): H2O + NAD + L-Glutamate <=> NADH + NH3 + 2-Oxoglutarate + H+. EC 1.4.1.2, 1.4.1.3, 1.4.1.4; dG'0 8.2 +/- 1.5 kcal/mol (openTECR); KEGG R00243; MetaCyc GLUTAMATE-DEHYDROGENASE-NADP+-RXN, GLUTAMATE-DEHYDROGENASE-RXN; BiGG GDH2, GLUDx, GLUDxi; Rhea 15133, 15134, 15135, 15136; also called L-Glutamate:NAD+ oxidoreductase (deaminating); L-glutamate dehydrogenase; L-glutamate:NAD+ oxidoreductase (deaminating); NAD-dependent glutamate dehydrogenase; obsolete duplicate of rxn00182, rxn19827, rxn30075, rxn34790
L-Glutamate:NADP+ oxidoreductase (deaminating) (rxn00184): H2O + NADP + L-Glutamate <=> NADPH + NH3 + 2-Oxoglutarate + H+. EC 1.4.1.3, 1.4.1.4; dG'0 8.4 +/- 0.6 kcal/mol (openTECR); KEGG R00248; MetaCyc GLUTAMATE-DEHYDROGENASE-NADP+-RXN, GLUTDEHYD-RXN, RXN-20084; BiGG GDH1, GDH3, GLUDy, GLUDyi; Rhea 11612, 11613, 11614, 11615; also called GLUTAMATE-DEHYDROGENASE-(NAD(P)+)-RXN-(NADP); Glutamate Dehyrdogenase (NADP); Glutamate dehydrogenase (NAD(P)+); Glutamic dehydrogenase
glutamate dehydrogenase [NAD(P)+] (rxn19826): H2O + L-Glutamate + NAD-P-OR-NOP <=> NH3 + 2-Oxoglutarate + H+ + NADH-P-OR-NOP. EC 1.4.1.3; MetaCyc GLUTAMATE-DEHYDROGENASE-NADP+-RXN; also called Glutamate dehydrogenase (NAD(P)+); Glutamic dehydrogenase; L-glutamate:NAD(P)+ oxidoreductase (deaminating); glutamate dehydrogenase 2
glutamate dehydrogenase 2 (rxn27885): H2O + L-Glutamate + NAD(P) <=> NH3 + 2-Oxoglutarate + NAD(P)H. EC 1.4.1.3; also called Glutamate dehydrogenase (NAD(P)+); Glutamic dehydrogenase; not balanced as written (CPDFORMERROR)
glutamate dehydrogenase 2 (rxn27886): H2O + L-Glutamate + NAD-P-OR-NOP <=> NH3 + 2-Oxoglutarate + H+ + NADH-P-OR-NOP. EC 1.4.1.3; MetaCyc GLUTAMATE-DEHYDROGENASE-NADP+-RXN; also called Glutamate dehydrogenase (NAD(P)+); Glutamic dehydrogenase; L-glutamate:NAD(P)+ oxidoreductase (deaminating); glutamate dehydrogenase [NAD(P)+]; obsolete duplicate of rxn19826
glutamate dehydrogenase 2 (rxn27887): H2O + NADP + L-Glutamate <=> NADPH + NH3 + 2-Oxoglutarate + H+. EC 1.4.1.3, 1.4.1.4; dG'0 8.4 +/- 0.6 kcal/mol (openTECR); KEGG R00248; MetaCyc GLUTAMATE-DEHYDROGENASE-NADP+-RXN, GLUTDEHYD-RXN, RXN-20084; BiGG GDH1, GDH3, GLUDy, GLUDyi; Rhea 11612, 11613, 11614, 11615; also called GLUTAMATE-DEHYDROGENASE-(NAD(P)+)-RXN-(NADP); Glutamate Dehyrdogenase (NADP); Glutamate dehydrogenase (NAD(P)+); Glutamic dehydrogenase; obsolete duplicate of rxn00184, rxn30023, rxn33943, rxn34794
glutamate dehydrogenase (NADP) (rxn30023): H2O + NADP + L-Glutamate <=> NADPH + NH3 + 2-Oxoglutarate + H+. EC 1.4.1.3, 1.4.1.4; dG'0 8.4 +/- 0.6 kcal/mol (openTECR); KEGG R00248; MetaCyc GLUTAMATE-DEHYDROGENASE-NADP+-RXN, GLUTDEHYD-RXN, RXN-20084; BiGG GDH1, GDH3, GLUDy, GLUDyi; Rhea 11612, 11613, 11614, 11615; also called GLUTAMATE-DEHYDROGENASE-(NAD(P)+)-RXN-(NADP); Glutamate Dehyrdogenase (NADP); Glutamate dehydrogenase (NAD(P)+); Glutamic dehydrogenase; obsolete duplicate of rxn00184, rxn27887, rxn33943, rxn34794
GLUTAMATE-DEHYDROGENASE-(NAD(P)+)-RXN-(NADP) (rxn30679): NADP + L-Glutamate => NADPH + NH3 + 2-Oxoglutarate. EC 1.4.1.3, 1.4.1.4; dG'0 -24.8 +/- 1.5 kcal/mol (dGPredictor); KEGG R00248; MetaCyc GLUTAMATE-DEHYDROGENASE-NADP+-RXN, GLUTDEHYD-RXN, RXN-20084; BiGG GDH1, GDH3, GLUDy, GLUDyi; Rhea 11612, 11613, 11614, 11615; also called Glutamate Dehyrdogenase (NADP); Glutamate dehydrogenase (NAD(P)+); Glutamic dehydrogenase; L-Glutamate:NADP+ oxidoreductase (deaminating); not balanced as written (MI:H:1/O:1|CI:-1)
Glutamate Dehyrdogenase (NADP) (rxn33943): NADPH + NH3 + 2-Oxoglutarate + H+ <=> H2O + NADP + L-Glutamate. EC 1.4.1.3, 1.4.1.4; dG'0 -8.4 +/- 0.6 kcal/mol (openTECR); KEGG R00248; MetaCyc GLUTAMATE-DEHYDROGENASE-NADP+-RXN, GLUTDEHYD-RXN, RXN-20084; BiGG GDH1, GDH3, GLUDy, GLUDyi; Rhea 11612, 11613, 11614, 11615; also called GLUTAMATE-DEHYDROGENASE-(NAD(P)+)-RXN-(NADP); Glutamate dehydrogenase (NAD(P)+); Glutamic dehydrogenase; L-Glutamate:NADP+ oxidoreductase (deaminating); obsolete duplicate of rxn00184, rxn27887, rxn30023, rxn34794
glutamate dehydrogenase [NAD(P)+] (rxn34794): H2O + NADP + L-Glutamate <=> NADPH + NH3 + 2-Oxoglutarate + H+. EC 1.4.1.3, 1.4.1.4; dG'0 8.4 +/- 0.6 kcal/mol (openTECR); KEGG R00248; MetaCyc GLUTAMATE-DEHYDROGENASE-NADP+-RXN, GLUTDEHYD-RXN, RXN-20084; BiGG GDH1, GDH3, GLUDy, GLUDyi; Rhea 11612, 11613, 11614, 11615; also called GLUTAMATE-DEHYDROGENASE-(NAD(P)+)-RXN-(NADP); Glutamate Dehyrdogenase (NADP); Glutamate dehydrogenase (NAD(P)+); Glutamic dehydrogenase; obsolete duplicate of rxn00184, rxn27887, rxn30023, rxn33943
L-amino-aicd:NAD+ oxidoreductase (deaminating) (rxn05948): H2O + NAD + L-Amino acid <=> NADH + NH3 + H+ + 2-Oxo acid. EC 1.4.1.5; KEGG R01258
L-amino-acid dehydrogenase (rxn19998): H2O + NAD + L-Amino-Acids <=> NADH + NH3 + H+ + 2-Oxo-carboxylates. EC 1.4.1.5; MetaCyc L-AMINO-ACID-DEHYDROGENASE-RXN; also called L-amino-acid:NAD+ oxidoreductase (deaminating)
L-serine:NAD+ oxidoreductase (deaminating) (rxn00419): H2O + NAD + L-Serine <=> NADH + NH3 + H+ + Hydroxypyruvate. EC 1.4.1.7; dG'0 9.8 +/- 1.5 kcal/mol (dGPredictor); KEGG R00581; MetaCyc SERINE-DEHYDROGENASE-RXN; Rhea 20884, 20885, 20886, 20887; also called L-serine:NAD oxidoreductase (deaminating); L-serine:NAD+ 2-oxidoreductase (deaminating); serine 2-dehydrogenase; serine dehydrogenase
L-valine:NADP+ oxidoreductase (deaminating) (rxn00901): H2O + NADP + L-Valine <=> NADPH + NH3 + H+ + 3-Methyl-2-oxobutanoate. EC 1.4.1.8; KEGG R01212; MetaCyc VALINE-DEHYDROGENASE-NADP+-RXN; Rhea 11156, 11157, 11158, 11159; also called valine dehydrogenase (NADP); valine dehydrogenase (NADP+); valine dehydrogenase (nicotinanide adenine dinucleotide phosphate)
L-leucine:NAD+ oxidoreductase (deaminating) (rxn00804): H2O + NAD + L-Leucine <=> NADH + NH3 + H+ + 4MOP. EC 1.4.1.9; dG'0 2.7 +/- 0.0 kcal/mol (openTECR); KEGG R01088; MetaCyc LEUCINE-DEHYDROGENASE-RXN; BiGG LLEUD, LLEUDr; Rhea 12220, 12221, 12222, 12223; also called L-leucine dehydrogenase; L-leucine:NAD+ oxidoreductase(deaminating); L-leucine:NAD+ oxidoreductase, deaminating; LeuDH
L-Isoleucine:NAD+ oxidoreductase(deaminating) (rxn01573): H2O + NAD + L-Isoleucine <=> NADH + NH3 + H+ + 3MOP. EC 1.4.1.9; KEGG R02196; MetaCyc ILEDEAMINE-RXN; BiGG ILEDH2; Rhea 32959, 32960, 32961, 32962; also called isoleucine dehydrogenase
(3R)-beta-leucine:NAD+ oxidoreductase(deaminating) (rxn02783): H2O + NAD + L-beta-Leucine <=> NADH + NH3 + H+ + beta-Ketoisocaproate. EC 1.4.1.9; dG'0 8.4 +/- 0.5 kcal/mol (eQuilibrator); KEGG R03960; Rhea 31051, 31052, 31053, 31054
isoleucine dehydrogenase (rxn09896): H2O + NAD + L-Isoleucine <=> NADH + NH3 + H+ + (R)-2-Oxo-3-methylpentanoate. EC 1.4.1.9
isoleucine dehydrogenase (rxn30549): H2O + NAD + L-Isoleucine <=> NADH + NH3 + H+ + 3MOP. EC 1.4.1.9; KEGG R02196; MetaCyc ILEDEAMINE-RXN; BiGG ILEDH2; Rhea 32959, 32960, 32961, 32962; also called L-Isoleucine:NAD+ oxidoreductase(deaminating); obsolete duplicate of rxn01573
L-leucine dehydrogenase (rxn30550): H2O + NAD + L-Leucine <=> NADH + NH3 + H+ + 4MOP. EC 1.4.1.9; dG'0 2.7 +/- 0.0 kcal/mol (openTECR); KEGG R01088; MetaCyc LEUCINE-DEHYDROGENASE-RXN; BiGG LLEUD, LLEUDr; Rhea 12220, 12221, 12222, 12223; also called L-leucine:NAD+ oxidoreductase (deaminating); L-leucine:NAD+ oxidoreductase(deaminating); L-leucine:NAD+ oxidoreductase, deaminating; LeuDH; obsolete duplicate of rxn00804
L-erythro-3,5-diaminohexanoate:NAD+ oxidoreductase (deaminating) (rxn02403): H2O + NAD + (3S,5S)-3,5-Diaminocaproate <=> NADH + NH3 + H+ + (S)-5-Amino-3-oxohexanoate. EC 1.4.1.11; dG'0 3.3 +/- 1.2 kcal/mol (openTECR); KEGG R03349
L-erythro-3,5-diaminohexanoate dehydrogenase (rxn17239): H2O + NAD + (3S,5S)-3,5-diaminocaproate <=> NADH + NH3 + H+ + (S)-5-Amino-3-oxohexanoate. EC 1.4.1.11; dG'0 3.3 +/- 1.2 kcal/mol (openTECR); MetaCyc 1.4.1.11-RXN; Rhea 19633, 19634, 19635, 19636; also called L-3,5-diaminohexanoate dehydrogenase; L-erythro-3,5-diaminohexanoate:NAD+ oxidoreductase (deaminating)
D-threo-2,4-diaminopentanoate:NAD+ oxidoreductase (deaminating) (rxn02930): H2O + NAD + 2,4-Diaminopentanoate <=> NADH + NH3 + H+ + 2-Amino-4-oxopentanoate. EC 1.4.1.12; dG'0 4.8 +/- 0.0 kcal/mol (openTECR); KEGG R04200; Rhea 24196, 24197, 24198, 24199
D-threo-2,4-diaminopentanoate:NADP+ oxidoreductase(deaminating) (rxn02931): H2O + NADP + 2,4-Diaminopentanoate <=> NADPH + NH3 + H+ + 2-Amino-4-oxopentanoate. EC 1.4.1.12; dG'0 4.9 +/- 2.1 kcal/mol (dGPredictor); KEGG R04201; Rhea 24192, 24193, 24194, 24195; also called D-threo-2,4-diaminopentanoate:NADP+ oxidoreductase(phosphorylating)
2,5-Diaminohexanoate:NAD+ oxidoreductase (deaminating) (rxn03204): H2O + NAD + 2,5-Diaminohexanoate <=> NADH + NH3 + H+ + 2-Amino-5-oxohexanoate. EC 1.4.1.12; dG'0 8.8 +/- 0.5 kcal/mol (eQuilibrator); KEGG R04687
2,5-Diaminohexanoate:NADP+ oxidoreductase (deaminating) (rxn03205): H2O + NADP + 2,5-Diaminohexanoate <=> NADPH + NH3 + H+ + 2-Amino-5-oxohexanoate. EC 1.4.1.12; dG'0 8.8 +/- 0.5 kcal/mol (eQuilibrator); KEGG R04688
2,4-diaminopentanoic acid C4 dehydrogenase (rxn17740): H2O + 2,4-Diaminopentanoate + NAD-P-OR-NOP <=> NH3 + H+ + 2-amino-4-ketopentanoate + NADH-P-OR-NOP. EC 1.4.1.12; MetaCyc 24-DIAMINOPENTANOATE-DEHYDROGENASE-RXN; also called 2,4-diaminopentanoate dehydrogenase; 2,4-diaminopentanoate:NAD(P)+ oxidoreductase (deaminating)
2,4-diaminopentanoate dehydrogenase (rxn27496): H2O + 2,4-Diaminopentanoate + NAD(P) <=> NH3 + H+ + 2-amino-4-ketopentanoate + NAD(P)H. EC 1.4.1.12; not balanced as written (CPDFORMERROR)
2,4-diaminopentanoic acid C4 dehydrogenase (rxn35674): H2O + NADP + 2,4-Diaminopentanoate <=> NADPH + NH3 + H+ + 2-amino-4-ketopentanoate. EC 1.4.1.12; dG'0 4.9 +/- 2.1 kcal/mol (dGPredictor); MetaCyc 24-DIAMINOPENTANOATE-DEHYDROGENASE-RXN; also called 2,4-diaminopentanoate dehydrogenase; 2,4-diaminopentanoate:NAD(P)+ oxidoreductase (deaminating)
2,4-diaminopentanoic acid C4 dehydrogenase (rxn35675): H2O + NAD + 2,4-Diaminopentanoate <=> NADH + NH3 + H+ + 2-amino-4-ketopentanoate. EC 1.4.1.12, 1.4.1.26; dG'0 4.8 +/- 0.0 kcal/mol (openTECR); MetaCyc 24-DIAMINOPENTANOATE-DEHYDROGENASE-RXN, RXN-18499; also called 2,4-diaminopentanoate dehydrogenase; 2,4-diaminopentanoate:NAD(P)+ oxidoreductase (deaminating)
unnamed reaction (rxn41983): H2O + 2,5-Diaminohexanoate + NAD-P-OR-NOP <=> NH3 + H+ + 2-Amino-5-oxohexanoate + NADH-P-OR-NOP. EC 1.4.1.12; MetaCyc RXN-18500
L-Glutamate:NADP+ oxidoreductase (transaminating) (rxn00085): NADP + 2 L-Glutamate <=> NADPH + 2-Oxoglutarate + L-Glutamine + H+. EC 1.4.1.13; dG'0 11.6 +/- 1.6 kcal/mol (dGPredictor); KEGG R00114; MetaCyc GLUTAMATESYN-RXN; BiGG GLUSy; Rhea 15501, 15502, 15503, 15504; also called GOGAT; L-glutamate synthase; L-glutamate synthetase; L-glutamine:2-oxoglutarate aminotransferase, NADPH oxidizing
GOGAT (rxn27889): NADP + 2 L-Glutamate <=> NADPH + 2-Oxoglutarate + L-Glutamine + H+. EC 1.4.1.13; dG'0 11.6 +/- 1.6 kcal/mol (dGPredictor); KEGG R00114; MetaCyc GLUTAMATESYN-RXN; BiGG GLUSy; Rhea 15501, 15502, 15503, 15504; also called L-Glutamate:NADP+ oxidoreductase (transaminating); L-glutamate synthase; L-glutamate synthetase; L-glutamate:NADP+ oxidoreductase (transaminating); obsolete duplicate of rxn00085
Glutamate Synthase (rxn33967): NADPH + 2-Oxoglutarate + H+ + Glutamine => NADP + 2 L-Glutamate. EC 1.4.1.13
L-glutamate:NAD+ oxidoreductase (transaminating) (rxn00069): NAD + 2 L-Glutamate <=> NADH + 2-Oxoglutarate + L-Glutamine + H+. EC 1.4.1.14; dG'0 11.6 +/- 1.6 kcal/mol (dGPredictor); KEGG R00093; MetaCyc GLUTAMATE-SYNTHASE-NADH-RXN; BiGG GLT1, GLUSx; Rhea 13753, 13754, 13755, 13756; also called Glutamate synthase [NADH]; L-glutamate synthase (NADH); L-glutamate synthetase; NADH-dependent glutamate synthase
GLUTAMATE-SYNTHASE-NADH-RXN.d (rxn27888): NAD + 2 L-Glutamate <=> NADH + 2-Oxoglutarate + L-Glutamine + H+. EC 1.4.1.14; dG'0 11.6 +/- 1.6 kcal/mol (dGPredictor); KEGG R00093; MetaCyc GLUTAMATE-SYNTHASE-NADH-RXN; BiGG GLT1, GLUSx; Rhea 13753, 13754, 13755, 13756; also called Glutamate synthase [NADH]; L-glutamate synthase (NADH); L-glutamate synthetase; L-glutamate:NAD+ oxidoreductase (transaminating); obsolete duplicate of rxn00069
L-lysine:NAD+ oxidoreductase (deaminating, cyclizing) (rxn00308): NAD + L-Lysine <=> NADH + NH3 + 2 H+ + delta1-Piperideine-2-carboxylate. EC 1.4.1.15; KEGG R00445; MetaCyc LYSINE-DEHYDROGENASE-RXN; Rhea 18505, 18506, 18507, 18508; also called lysine dehydrogenase
meso-2,6-diaminoheptanedioate:NADP+ oxidoreductase (deaminating) (rxn01991): H2O + NADP + meso-2,6-Diaminopimelate <=> NADPH + NH3 + H+ + L-2-Amino-6-oxopimelate. EC 1.4.1.16; dG'0 8.6 +/- 0.6 kcal/mol (eQuilibrator); KEGG R02755; MetaCyc DIAMINOPIMELATE-DEHYDROGENASE-RXN; Rhea 13561, 13562, 13563, 13564; also called diaminopimelate dehydrogenase; meso-alpha,epsilon-diaminopimelate dehydrogenase; meso-diaminopimelate dehydrogenase
N-methyl-L-alanine:NADP+ oxidoreductase (demethylating, deaminating) (rxn01158): H2O + NADP + N-Methyl-L-alanine <=> NADPH + Pyruvate + H+ + Methanamine. EC 1.4.1.17; KEGG R01584; MetaCyc N-METHYLALANINE-DEHYDROGENASE-RXN; Rhea 21768, 21769, 21770, 21771; also called N-methylalanine dehydrogenase
N-methyl-L-alanine:NADP+ oxidoreductase (demethylating, deaminating) (rxn33408): H2O + NADP + N-methyl-beta-alanine <=> NADPH + Pyruvate + H+ + Methanamine. EC 1.4.1.17
N-methyl-L-alanine:NADP+ oxidoreductase (demethylating, deaminating) (rxn33409): H2O + NADP + N-methyl-beta-alanine <=> NADPH + Pyruvate + H+ + Methanamine. EC 1.4.1.17; obsolete duplicate of rxn33408, rxn33411
N-methyl-L-alanine:NADP+ oxidoreductase (demethylating, deaminating) (rxn33411): H2O + NADP + N-methyl-beta-alanine <=> NADPH + Pyruvate + H+ + Methanamine. EC 1.4.1.17; obsolete duplicate of rxn33408, rxn33409
L-Lysine:NAD+ 6-oxidoreductase (deaminating) (rxn00309): H2O + NAD + L-Lysine <=> NADH + NH3 + H+ + Allysine. EC 1.4.1.18; dG'0 9.5 +/- 0.6 kcal/mol (eQuilibrator); KEGG R00446; MetaCyc RXN-8808; Rhea 25117, 25118, 25119, 25120
(S)-2-Amino-6-oxohexanoate hydro-lyase (spontaneous) (rxn01664): H2O + H+ + delta1-Piperideine-6-L-carboxylate <=> Allysine. EC 1.4.1.18; KEGG R02317; MetaCyc RXN-8173; BiGG AADSACYCL; Rhea 25121, 25122, 25123, 25124; also called 2-Aminoadipate 6-semialdehyde
L-Lysine:NAD+ 6-oxidoreductase (deaminating) (rxn14000): H2O + NAD + L-Lysine <=> NADH + NH3 + H+ + Allysine. EC 1.4.1.18; dG'0 9.5 +/- 0.6 kcal/mol (eQuilibrator); KEGG R00446; MetaCyc RXN-8808; Rhea 25117, 25118, 25119, 25120; obsolete duplicate of rxn00309
LysDH (rxn20059): NAD + L-Lysine <=> NADH + NH3 + 2 H+ + delta1-Piperideine-6-L-carboxylate. EC 1.4.1.18; KEGG R10054; MetaCyc LYSINE-6-DEHYDROGENASE-RXN; Rhea 12408, 12409, 12410, 12411; also called L-lysine 6-dehydrogenase; L-lysine epsilon-dehydrogenase; L-lysine:NAD+ 6-oxidoreductase (deaminating); lysine 6-dehydrogenase
L-Tryptophan:NAD+ oxidoreductase (deaminating) (rxn00475): H2O + NAD + L-Tryptophan <=> NADH + NH3 + H+ + Indolepyruvate. EC 1.4.1.19; KEGG R00675; MetaCyc TRYPTOPHAN-DEHYDROGENASE-RXN; Rhea 13473, 13474, 13475, 13476; also called L-Trp-dehydrogenase; L-tryptophan dehydrogenase; L-tryptophan:NAD(P)+ oxidoreductase (deaminating); NAD(P)+-L-tryptophan dehydrogenase
L-Tryptophan:NADP+ oxidoreductase (deaminating) (rxn00476): H2O + NADP + L-Tryptophan <=> NADPH + NH3 + H+ + Indolepyruvate. EC 1.4.1.19; KEGG R00676; MetaCyc TRYPTOPHAN-DEHYDROGENASE-RXN; Rhea 13477, 13478, 13479, 13480; also called L-Trp-dehydrogenase; L-tryptophan dehydrogenase; L-tryptophan:NAD(P)+ oxidoreductase (deaminating); NAD(P)+-L-tryptophan dehydrogenase
tryptophan dehydrogenase (rxn27396): H2O + L-Tryptophan + NAD-P-OR-NOP <=> NH3 + H+ + Indolepyruvate + NADH-P-OR-NOP. EC 1.4.1.19; MetaCyc TRYPTOPHAN-DEHYDROGENASE-RXN; also called L-Trp-dehydrogenase; L-tryptophan dehydrogenase; L-tryptophan:NAD(P)+ oxidoreductase (deaminating); NAD(P)+-L-tryptophan dehydrogenase
L-phenylalanine:NAD+ oxidoreductase (deaminating) (rxn00487): H2O + NAD + L-Phenylalanine <=> NADH + NH3 + H+ + Phenylpyruvate. EC 1.4.1.20; dG'0 10.0 +/- 0.6 kcal/mol (eQuilibrator); KEGG R00688; MetaCyc PHENYLALANINE-DEHYDROGENASE-RXN; Rhea 21408, 21409, 21410, 21411; also called L-phenylalanine dehydrogenase; PHD; phenylalanine dehydrogenase
L-Tyrosine:NAD+ oxidoreductase (deaminating) (rxn16671): H2O + NAD + L-Tyrosine <=> NADH + NH3 + H+ + p-hydroxyphenylpyruvate. EC 1.4.1.20; dG'0 10.1 +/- 0.6 kcal/mol (eQuilibrator); KEGG R09830
L-aspartate:NAD+ oxidoreductase (deaminating) (rxn04952): H2O + NAD + L-Aspartate <=> NADH + NH3 + Oxaloacetate + H+. EC 1.4.1.21; dG'0 8.7 +/- 1.5 kcal/mol (dGPredictor); KEGG R07164; MetaCyc 1.4.1.21-RXN; Rhea 11788, 11789, 11790, 11791; also called L-aspartate:NAD(P)+ oxidoreductase (deaminating); NAD-dependent aspartate dehydrogenase; NADH2-dependent aspartate dehydrogenase; NADP+-dependent aspartate dehydrogenase
L-aspartate:NADP+ oxidoreductase (deaminating) (rxn04953): H2O + NADP + L-Aspartate <=> NADPH + NH3 + Oxaloacetate + H+. EC 1.4.1.21; dG'0 8.7 +/- 1.5 kcal/mol (dGPredictor); KEGG R07165; MetaCyc 1.4.1.21-RXN; Rhea 11784, 11785, 11786, 11787; also called L-aspartate:NAD(P)+ oxidoreductase (deaminating); NAD-dependent aspartate dehydrogenase; NADH2-dependent aspartate dehydrogenase; NADP+-dependent aspartate dehydrogenase
L-aspartate:NADP+ oxidoreductase (deaminating) (rxn05117): NADPH + H+ + Iminoaspartate => NADP + L-Aspartate. EC 1.4.1.21; KEGG R07407; Rhea 42444, 42445, 42446, 42447
L-aspartate:NAD+ oxidoreductase (deaminating) (rxn05119): NADH + H+ + Iminoaspartate => NAD + L-Aspartate. EC 1.4.1.21; KEGG R07410; BiGG ASPO2; Rhea 42440, 42441, 42442, 42443; also called L-aspartateoxidase
NADH2-dependent aspartate dehydrogenase (rxn17240): H2O + L-Aspartate + NAD-P-OR-NOP <=> NH3 + Oxaloacetate + H+ + NADH-P-OR-NOP. EC 1.4.1.21; MetaCyc 1.4.1.21-RXN; also called L-aspartate:NAD(P)+ oxidoreductase (deaminating); NAD-dependent aspartate dehydrogenase; NADP+-dependent aspartate dehydrogenase; aspartate dehydrogenase
unnamed reaction (rxn47494): H2O + L-Arginine + NAD-P-OR-NOP <=> NH3 + H+ + 2-Oxo-5-guanidinopentanoate + NADH-P-OR-NOP. EC 1.4.1.25; MetaCyc RXN-11194